SynGO synapse annotation of Limk1
Organism: Rattus norvegicus
Type: Gene Ontology causal activity model
Rationale: Figure 4: Acute loss of palmitoyl-LIMK1 impairs Fluorescence Recovery After Photobleaching (FRAP) of GFP-actin in dendritic spines. "Taken together, these data suggest that the predominant effect of loss of palmitoyl-LIMK1 on GFP-actin turnover is to reduce the pool of mobile actin in spines. This deficit is initially surprising, because LIMK1 is best known as a negative regulator of cofilin, and increased cofilin activity in the absence of palmitoyl-LIMK1 might be expected to increase actin turnover. We consider possible molecular explanations for this finding in the 'Discussion', but taken together, these results suggest that palmitoyl-LIMK1 is essential for normal actin turnover in spines." Figure 5: Palmitoyl-LIMK1 is required for spine-specific activity-dependent morphological plasticity. Figure 6: Prolonged loss of palmitoyl-LIMK1 reduces dendritic spine and synapse number.. Experimental description: the cultured neurons were from rat; "Hippocampi were dissected from E18 rat embryos and neurons were cultured in Neurobasal/B27 as described". Doesn't matter much, protein alignment via uniprot online tool showed protein from both species are the same length and have a 95.21% sequence identity.

Annotated activities:
1. activity of Limk1 [RNAi, cell-based assay, confocal microscopy: PMID 25884247]
   part of: regulation of modification of postsynaptic actin cytoskeleton (occurs in glutamatergic synapse (part of hippocampal formation)) [PMID 25884247]

Gene products: Limk1